Reaction: GDP + alpha-D-glucose + H(+) = GDP-alpha-D-glucose + H2O
Mass and charge balanced.
Compounds:
- GDP (MNXM1103285; chebi:58189), C10H12N5O11P2, charge -3, SMILES NC1=NC2=C(N=CN2[C@@H]2O[C@H](COP(=O)([O-])OP(=O)([O-])[O-])[C@@H](O)[C@H]2O)C(=O)N1
- alpha-D-glucose (MNXM1105027; chebi:17925), C6H12O6, charge 0, SMILES OC[C@H]1O[C@H](O)[C@H](O)[C@@H](O)[C@@H]1O
- H(+) (MNXM1; mnx:PROTON), H, charge 1, SMILES [H+]
- GDP-alpha-D-glucose (MNXM731345; chebi:62230), C16H23N5O16P2, charge -2, SMILES NC1=NC2=C(N=CN2[C@@H]2O[C@H](COP(=O)([O-])OP(=O)([O-])O[C@H]3O[C@H](CO)[C@@H](O)[C@H](O)[C@H]3O)[C@@H](O)[C@H]2O)C(=O)N1
- H2O (WATER; mnx:WATER), H2O, charge 0, SMILES [H]O[H]

The same reaction in each source database:
- ModelSEED: H2O + GDP-glucose = GDP + alpha-D-Glucose

Names: GDP-glucose glucohydrolase; R00337; GDP-glucosidase
EC numbers: 3.2.1.42 (GDP-glucosidase)
Source identifiers: ModelSEED rxn15039
MetaNetX MNXR192541
